Organism: Homo sapiens
Source: CORUM
Cell line: HEK293 cells
Purification: coimmunoprecipitation; pull down
Reference: PMID 15768038

Subunits (3):
- CACNA1A (calcium voltage-gated channel subunit alpha1 A): Voltage-dependent P/Q-type calcium channel subunit alpha-1A
- CACNA1B (calcium voltage-gated channel subunit alpha1 B): Voltage-dependent N-type calcium channel subunit alpha-1B
- DYNLT1 (dynein light chain Tctex-type 1): Dynein light chain Tctex-type 1

Complex: TCTEX1 Ca2+ channel complex
The TCTEX1, a light-chain subunit of the dynein motor complex, interacts directly and selectively with N- and P/Q-type Ca(2+) channels, but not L-type Ca(2+) channels.
Functions: monoatomic ion channel activity; monoatomic cation transport; monoatomic cation transmembrane transporter activity
